Pathway: protoporphyrin-IX biosynthesis
Organism: Desulforapulum autotrophicum (strain ATCC 43914 / DSM 3382 / VKM B-1955 / HRM2) (Desulfobacterium autotrophicum)

Class: Porphyrin-containing compound metabolism

Sub-pathway: 5-aminolevulinate from L-glutamyl-tRNA(Glu)
Step 2 of 2: Glutamate-1-semialdehyde 2,1-aminomutase, gene hemL (HRM2_20470), UniProt C0QCR9, EC 5.4.3.8
  (S)-4-amino-5-oxopentanoate = 5-aminolevulinate [RHEA:14265]
  Cofactors: pyridoxal 5'-phosphate
  Location: Cytoplasm
  Evidence for the pathway: by sequence model
